Glyctk (RGD:1591498)
Organism: Rattus norvegicus
Type: Gene Ontology causal activity model
Gene products: Glyctk

Activities:
1. glycerate kinase activity, enabled by Glyctk [direct assay: PMID 6252205]
Other statements:
- Glyctk (located in cytosol) [direct assay: PMID 6252205]
- Glyctk (located in mitochondrion) [direct assay: PMID 6252205]